Pathway: alpha-ribazole biosynthesis
Organism: Photorhabdus laumondii subsp. laumondii (strain DSM 15139 / CIP 105565 / TT01) (Photorhabdus luminescens subsp. laumondii)

Class: Nucleoside biosynthesis

Sub-pathway: alpha-ribazole from 5,6-dimethylbenzimidazole
Step 1 of 2: Nicotinate-nucleotide--dimethylbenzimidazole phosphoribosyltransferase, gene cobT (plu2980), UniProt Q7N2U4, EC 2.4.2.21
  5,6-dimethylbenzimidazole + nicotinate beta-D-ribonucleotide = alpha-ribazole 5'-phosphate + nicotinate + H(+) [RHEA:11196]
  Function: Catalyzes the synthesis of alpha-ribazole-5'-phosphate from nicotinate mononucleotide (NAMN) and 5,6-dimethylbenzimidazole (DMB).
  Evidence for the pathway: by sequence model
